Glucose-6-phosphate isomerase (gene PGI, UniProt Q8L1Z9, HMDBP13195); also called GPI, Phosphoglucose isomerase, Phosphohexose isomerase, PGI, PHI

Organism: Bartonella henselae str. Houston-1
EC: 5.3.1.9
Domains: PGI (PF00342)

Reactions:
Glucose 6-phosphate = Fructose 6-phosphate (experimental data)
Glucose 6-phosphate = beta-D-Glucose 6-phosphate (experimental data; R02739)
Glucose 6-phosphate = Beta-D-Fructose 6-phosphate (experimental data; R02740)
beta-D-Glucose 6-phosphate = Beta-D-Fructose 6-phosphate (experimental data; R03321)

Pathways:
Amino sugar and nucleotide sugar metabolism (map00520); Biosynthesis of secondary metabolites (map01110); Carbon metabolism (map01200); glycolysis; Glycolysis / Gluconeogenesis (map00010); Microbial metabolism in diverse environments (map01120); Pentose phosphate pathway (map00030); Starch and sucrose metabolism (map00500)

Gene Ontology:
Biological process: gluconeogenesis; glycolysis
Cellular component: cytoplasm
Molecular function: glucose-6-phosphate isomerase activity

References:
PMID 15210978, PMID 11983902